Proscillaridin
Rattus norvegicus, Comparative Toxicogenomics Database, MeSH D011442

Effects on cell and tissue processes:
- Proscillaridin results in increased cell death, in Hippocampus, Neurons (PMID 7953637)
